# ADGRG
Organism: Homo sapiens
Source: CellChatDB complex, pathway

Members (13):
ADGRG1, ADGRG6, COL3A1, COL4A1, COL4A2, COL4A3, COL4A4, COL4A5, COL4A6, GAST, LAMA2, PRNP, TGM2